TBC1D7 (Homo sapiens): relations recorded in Comparative Toxicogenomics Database
This database curates links between chemicals and genes. Its gene-to-gene pairs are inferred by rule, often only because both genes are linked to the same chemical, so the cited papers may not show a direct effect.

TBC1D7 has its state changed by ABCB1 [PMID 25728017, 28903495]; ALAD [PMID 16341691, 19515364, 20510440, 28903495, 30025905, 30081045]; ALDH2 [PMID 28212632, 28903495]; BACH1 [PMID 28903495, 36096218]; GCLM [PMID 25728017, 28903495]; GSTT1 [PMID 25728017, 28903495]; HECTD4 [PMID 28212632, 28903495]; MT2A [PMID 22005883, 28903495]; MYL2 [PMID 28212632, 28903495]; SLC11A2 [PMID 25483413, 28903495]; SLC4A7 [PMID 17687451, 28903495]; STIM1 [PMID 24953315, 28903495]; TRPC1 [PMID 24953315, 28903495]; VDR [PMID 19515364, 20692022, 23433214, 28903495].
TBC1D7 is affected by Resveratrol [PMID 19371625]; aflatoxin B1 [PMID 30157460]; benzene [PMID 15929907, 19162166]; bisphenol A [PMID 19371625, 33243503]; cobalt dichloride [PMID 19320972, 24386269]; cyclosporin A [PMID 20106945, 25562108]; doxorubicin [PMID 29803840]; hydrogen peroxide [PMID 20044591]; lead(0) [PMID 28903495]; leflunomide [PMID 28988120]; nickel sulfate [PMID 22714537]; ozone [PMID 35430440]; paracetamol [PMID 21420995, 22230336]; quercetin [PMID 21632981]; silicon dioxide [PMID 25895662]; sodium arsenite [PMID 22714537, 29319823]; tunicamycin [PMID 22378314]; urethane [PMID 28818685]; valproic acid [PMID 25979313].